SPC25
Type: protein
Organism: Homo sapiens
Identifier: Q9HBM1
Protein name: Kinetochore protein Spc25

Targets:
- SPC25 up-regulates the activity of MYH9 by binding. PMID 39488790
- SPC25 up-regulates the activity of RIOK1 by binding. PMID 39488790
- SPC25 is a component of Ndc80 complex (complex). PMID 27881301